PI3K/AKT signaling pathway with plant-based inhibitors (created by BioRender.com)
Anti-Inflammatory Activity of Extracts and Pure Compounds Derived from Plants via Modulation of Signaling Pathways, Especially PI3K/AKT in Macrophages. Anna Merecz-Sadowska, et al. Int J Mol Sci. 2020 Dec;21(24):9605. PMC7766727, F3

Automatic matches of the figure's words to Homo sapiens gene names (unchecked): FAS, LRP6, LRP5, FADD, PTEN, APC, CTNNB1, BAD, TSC2, TSC1, RHEB
